Relations of Homo sapiens CD63 in Comparative Toxicogenomics Database, through Pathway Commons
This database curates links between chemicals and genes. Its gene-to-gene pairs are inferred by rule, often only because both genes are linked to the same chemical, so the cited papers may not show a direct effect.

CD63 has its expression controlled by NOG [PMID 27188386].
CD63 is affected by 2,3,7,8-tetrachlorodibenzodioxine [PMID 11007951, 20106945, 21632981]; 2-methylcholine [PMID 21179406]; 4,4'-sulfonyldiphenol [PMID 34186270]; 5-fluorouracil [PMID 15485462]; Bisphenol B [PMID 34186270]; Dasatinib [PMID 18180381]; Glyphosate [PMID 17984146]; N(alpha)-methyl-L-tryptophan [PMID 31054353]; N-formyl-L-methionyl-L-leucyl-L-phenylalanine [PMID 19887118, 22036725]; Resveratrol [PMID 23557933]; SB 203580 [PMID 22036725]; Vitamin E [PMID 19244175]; Yessotoxin [PMID 30679557]; acrolein [PMID 32845096]; acrylamide [PMID 32763439]; all-trans-retinoic acid [PMID 33167477]; benzo[a]pyrene [PMID 27901495]; bis(2-chloroethyl) sulfide [PMID 22036725]; bisphenol A [PMID 30903817, 33376534, 34186270]; bisphenol F [PMID 34186270]; ceric oxide [PMID 23726862]; chloropicrin [PMID 26352163]; cisplatin [PMID 20216102]; clozapine [PMID 36482696]; copper(II) chloride [PMID 17211630].
CD63 is affected by copper(II) sulfate [PMID 19549813]; cycloheximide [PMID 11007951]; cyclosporin A [PMID 20106945, 25562108]; dioxygen [PMID 35179300]; dorsomorphin [PMID 27188386]; doxorubicin [PMID 29803840]; fenbuconazole [PMID 15942997]; hydralazine [PMID 17183730]; isobutanol [PMID 29432896]; ivermectin [PMID 32959892]; ozone [PMID 32845096]; phenylmercury acetate [PMID 26272509, 27188386]; quercetin [PMID 19887118, 21632981]; rotenone [PMID 23186747, 25682864, 28374803, 35544339]; sodium arsenite [PMID 20816728]; sunitinib [PMID 31533062]; temozolomide [PMID 31758290]; titanium dioxide [PMID 23726862]; valproic acid [PMID 17183730, 19101580]; zinc oxide [PMID 23726862].